Reaction: H2O + Sucrose <-> D-Glucose + D-Fructose (SABIO-RK)

Acer pseudoplatanus: beta-fructofuranosidase (EC 3.2.1.26). Source: ADPG formation by the ADP-specific cleavage of sucrose-reassessment of sucrose synthase (PMID 1834479).
  - H2O + Sucrose => D-Fructose + D-Glucose; tissue protoplast; rate law Michaelis-Menten; pH 7, 25 °C; concentration(Sucrose) 0.002 to 0.1 M, Vmax 3.167e-07 to 3.833e-07 katal g^-1, Km(Sucrose) 0.015 to 0.022 M
  - H2O + Sucrose => D-Glucose + D-Fructose; tissue protoplast; inhibited by Tromethamine
Arabidopsis thaliana: beta-fructofuranosidase (EC 3.2.1.26), CWINV1 (Q43866). Source: Unraveling the difference between invertases and fructan exohydrolases: a single amino acid (Asp-239) substitution transforms Arabidopsis cell wall invertase1 into a fructan 1-exohydrolase (PMID 17873089).
  - Sucrose + H2O => D-Fructose + D-Glucose; rate law Michaelis-Menten; recombinant; pH 5, 30 °C; kcat/Km(Sucrose) 1.686e+05 M^-1 s^-1, Km(Sucrose) 0.00035 ± 5e-05 M, kcat 59 ± 4 s^-1, concentration(Sucrose) 0.00025 to 1 M
  - Sucrose + H2O => D-Glucose + D-Fructose
  - H2O + Sucrose => D-Glucose + D-Fructose
  - Sucrose + H2O => D-Fructose + D-Glucose
  - H2O + Sucrose => D-Fructose + D-Glucose
Daucus carota: beta-fructofuranosidase (EC 3.2.1.26). Source: Purification and characterization of neutral and alkaline invertase from carrot (PMID 8972597).
  - H2O + Sucrose => D-Glucose + D-Fructose; tissue W001C cell; rate law Competitive product inhibition; pH 8, 37 °C; Km(Sucrose) 0.0151 M, Ki(D-Fructose) 0.028 M, concentration(D-Fructose) 0 to 0.04 M, concentration(Sucrose) 0 to 0.4 M
  - Sucrose + H2O => D-Glucose + D-Fructose; tissue W001C cell; rate law Michaelis-Menten; pH 7.5, 37 °C; Km(Sucrose) 0.0207 M, concentration(Sucrose) 0 to 0.4 M
  - H2O + Sucrose => D-Glucose + D-Fructose; tissue W001C cell; rate law Noncompetitive product inhibition; pH 8, 37 °C; Ki(D-Glucose) 0.033 M, concentration(Sucrose) 0 to 0.4 M, concentration(D-Glucose) 0 to 0.04 M
  - Sucrose + H2O => D-Fructose + D-Glucose; tissue W001C cell; inhibited by Tris chloride
  - H2O + Sucrose => D-Fructose + D-Glucose; tissue W001C cell; inhibited by Ca2+
  - Sucrose + H2O => D-Glucose + D-Fructose; tissue W001C cell; inhibited by Ca2+
  - H2O + Sucrose => D-Glucose + D-Fructose; tissue W001C cell; inhibited by Magnesium chloride
  - H2O + Sucrose => D-Fructose + D-Glucose; tissue W001C cell; inhibited by Mn2+
  - Sucrose + H2O => D-Fructose + D-Glucose; tissue W001C cell; inhibited by Cu2+
  - H2O + Sucrose => D-Fructose + D-Glucose; tissue W001C cell; rate law Michaelis-Menten; pH 8, 37 °C; Km(Sucrose) 0.0151 M, concentration(Sucrose) 0 to 0.4 M
Daucus carota: beta-fructofuranosidase (EC 3.2.1.26), Q9ZR47. Source: Purification and characterization of neutral and alkaline invertase from carrot (PMID 8972597).
  - H2O + Sucrose => D-Fructose + D-Glucose; tissue W001C cell; rate law Competitive product inhibition; pH 6.8, 37 °C; Km(Sucrose) 0.0143 M, concentration(Sucrose) 0 to 0.4 M, Ki(D-Fructose) 0.0134 M, concentration(D-Fructose) 0 to 0.04 M
  - Sucrose + H2O => D-Fructose + D-Glucose; tissue W001C cell; rate law Michaelis-Menten; pH 7.5, 37 °C; concentration(Sucrose) 0 to 0.4 M, Km(Sucrose) 0.0187 M
  - Sucrose + H2O => D-Glucose + D-Fructose; tissue W001C cell; rate law Noncompetitive product inhibition; pH 6.8, 37 °C; concentration(D-Glucose) 0 to 0.04 M, concentration(Sucrose) 0 to 0.4 M, Ki(D-Glucose) 0.0163 M
  - H2O + Sucrose => D-Fructose + D-Glucose; tissue W001C cell; inhibited by Tris chloride
  - H2O + Sucrose => D-Fructose + D-Glucose; tissue W001C cell; inhibited by Cu2+
  - H2O + Sucrose => D-Fructose + D-Glucose; tissue W001C cell; inhibited by ATP
  - Sucrose + H2O => D-Fructose + D-Glucose; tissue W001C cell; inhibited by CTP
  - Sucrose + H2O => D-Fructose + D-Glucose; tissue W001C cell; inhibited by GTP
  - H2O + Sucrose => D-Fructose + D-Glucose; tissue W001C cell; inhibited by UTP
  - Sucrose + H2O => D-Glucose + D-Fructose; tissue W001C cell; rate law Michaelis-Menten; pH 6.8, 37 °C; concentration(Sucrose) 0 to 0.4 M, Km(Sucrose) 0.0143 M
Deinococcus radiodurans: amylosucrase (EC 2.4.1.4).
  - H2O + Sucrose => D-Fructose + D-Glucose; recombinant; pH 7, 30 °C; Km(Sucrose) 0.01 M, concentration(Glycogen) 0 to 30 mg/ml, concentration(unknown compound) 0.075 mg/ml, kcat 0.82 s^-1, concentration(Sucrose) 0.005 to 0.041 M, kcat/Km(Sucrose) 84 M^-1 s^-1
Glycine max: beta-fructofuranosidase (EC 3.2.1.26), cwinv (Q7XA49). Source: Biochemical and immunological properties of alkaline invertase isolated from sprouting soybean hypocotyls (PMID 1575518).
  - Sucrose + H2O => D-Glucose + D-Fructose; tissue hypocotyl; rate law Michaelis-Menten; pH 7, 25 °C; concentration(Sucrose) 0.0005 to 0.3 M, Vmax 0.0008 mol s^-1 g^-1, Km(Sucrose) 0.01 M
  - Sucrose + H2O => D-Fructose + D-Glucose; tissue hypocotyl; inhibited by Mercuric chloride; rate law Inhibition; pH 7, 25 °C; concentration(Mercuric chloride) 1e-05 M, concentration(Sucrose) 0.0005 to 0.3 M, Ki(Mercuric chloride) 2e-06 M
  - Sucrose + H2O => D-Glucose + D-Fructose; tissue hypocotyl; inhibited by Pyridoxal phosphate; rate law Inhibition; pH 7, 25 °C; concentration(Sucrose) 0.0005 to 0.3 M, concentration(Pyridoxal phosphate) 5e-05 M, Ki(Pyridoxal phosphate) 5e-06 M
  - H2O + Sucrose => D-Glucose + D-Fructose; tissue hypocotyl; inhibited by Tromethamine; rate law Inhibition; pH 7, 25 °C; Ki(Tromethamine) 0.004 M, concentration(Tromethamine) 0.01 M, concentration(Sucrose) 0.0005 to 0.3 M
Lactobacillus johnsonii: inulosucrase (EC 2.4.1.9), inuJ (Q74K42). Source: The probiotic Lactobacillus johnsonii NCC 533 produces high-molecular-mass inulin from sucrose by using an inulosucrase enzyme (PMID 18408060).
  - Sucrose + H2O => D-Glucose + D-Fructose; cofactor Ca2+; rate law Michaelis-Menten; recombinant; pH 7, 37 °C; concentration(unknown compound) 0.00045 mg/ml, concentration(Sucrose) 0.005 to 0.5 M, specific enz. activity 0.002967 katal g^-1, Km(Sucrose) 0.0117 ± 0.0019 M, kcat 176 ± 3.4 s^-1, concentration(Ca2+) 0.001 M
Neisseria polysaccharea: amylosucrase (EC 2.4.1.4).
  - H2O + Sucrose => D-Glucose + D-Fructose; recombinant; pH 7, 30 °C; kcat 0.55 s^-1, Km(Sucrose) 0.0019 M, Vmax 7.833e-06 mol s^-1 g^-1, concentration(unknown compound) 0.04 mg/ml, concentration(Sucrose) 0.005 to 0.02 M
Neisseria polysaccharea: amylosucrase (EC 2.4.1.4), ams (Q9ZEU2). Source: Combinatorial engineering to enhance amylosucrase performance: construction, selection, and screening of variant libraries for increased activity (PMID 14988004).
  - Sucrose + H2O => D-Glucose + D-Fructose; rate law Michaelis-Menten; recombinant; pH 7, 30 °C; Km(Sucrose) 2.5 mg/ml, Vmax 4.833e-06 katal g^-1, concentration(Sucrose) 0.005 to 0.02 M, concentration(unknown compound) 0.1 mg/ml, kcat/Km(Sucrose) 140 M^-1 s^-1
  - H2O + Sucrose => D-Glucose + D-Fructose; rate law Michaelis-Menten; recombinant; pH 7, 30 °C; kcat/Km(Sucrose) 18 M^-1 s^-1, Km(Sucrose) 29 mg/ml, concentration(unknown compound) 0.1 mg/ml, concentration(Sucrose) 0.02 to 1 M, Vmax 7.167e-06 katal g^-1
  - H2O + Sucrose => D-Glucose + D-Fructose
  - Sucrose + H2O => D-Glucose + D-Fructose
  - Sucrose + H2O => D-Fructose + D-Glucose
Pyrus pyrifolia: beta-fructofuranosidase (EC 3.2.1.26), PpAIV1 (B2NIA0). Source: Purification and characterization of two soluble acid invertase isozymes from Japanese pear fruit (PMID 12711132).
  - Sucrose + H2O => D-Glucose + D-Fructose; tissue fruit; rate law Michaelis-Menten; pH 4.5, 30 °C; Km(Sucrose) 0.00333 M, concentration(Sucrose) 0 to 0.05 M, Vmax 0.00267 katal g^-1
Pyrus pyrifolia: beta-fructofuranosidase (EC 3.2.1.26), PpAIV2 (B2NIA1). Source: Purification and characterization of two soluble acid invertase isozymes from Japanese pear fruit (PMID 12711132).
  - H2O + Sucrose => D-Glucose + D-Fructose; tissue fruit; rate law Michaelis-Menten; pH 4.5, 30 °C; Km(Sucrose) 0.00458 M, concentration(Sucrose) 0 to 0.05 M, Vmax 0.00234 katal g^-1
Rumex dentatus: beta-fructofuranosidase (EC 3.2.1.26). Source: Effect of Cu stress on the invertase activity and root growth in two populations of Rumex dentatus L. with different Cu tolerance (PMID 18214887).
  - H2O + Sucrose => D-Fructose + D-Glucose; tissue root tip
  - Sucrose + H2O => D-Glucose + D-Fructose; tissue root tip
  - Sucrose + H2O => D-Fructose + D-Glucose; tissue root tip
Saccharum officinarum: beta-fructofuranosidase (EC 3.2.1.26).
  - H2O + Sucrose => D-Fructose + D-Glucose; rate law Michaelis-Menten; pH 5, 50 °C; kcat/Km(Sucrose) 380 M^-1 s^-1, concentration(Sucrose) 0.05 M, Km(Sucrose) 0.1606 M, kcat 21 s^-1
Saccharum officinarum: beta-fructofuranosidase (EC 3.2.1.26). Source: Analysis of sucrose accumulation in the sugar cane culm on the basis of in vitro kinetic data (PMID 11513743).
  - H2O + Sucrose => D-Glucose + D-Fructose; tissue stem; rate law Michaelis-Menten with product inhibition; volume 1 l, concentration(D-Glucose) 0.001 M, Vmax 6.2e-06 M s^-1, concentration(Sucrose) 0.001 M, Ki(D-Glucose) 0.015 M, Ki(D-Fructose) 0.015 M, concentration(D-Fructose) 0.001 M, Km(Sucrose) 0.01 M
Saccharum officinarum: beta-fructofuranosidase (EC 3.2.1.26). Source: Partial purification and characterisation of sugarcane neutral invertase (PMID 9779590).
  - H2O + Sucrose => D-Glucose + D-Fructose; tissue stem; rate law Michaelis-Menten; pH 7.2, 30 °C; Km(Sucrose) 0.0098 ± 0.00037 M, concentration(Sucrose) 0 to 0.1 M, Vmax 7.32e-06 ± 9.2e-08 katal g^-1
Solanum lycopersicum: beta-fructofuranosidase (EC 3.2.1.26), TIV1 (P29000). Source: Molecular cloning, expression and characterization of a novel apoplastic invertase inhibitor from tomato (Solanum lycopersicum) and its use to purify a vacuolar invertase (PMID 18573306).
  - Sucrose + H2O => D-Fructose + D-Glucose; tissue fruit; rate law Michaelis-Menten; pH 4.9, 37 °C; concentration(Sucrose) 0.002 to 0.15 M, kcat 7250 s^-1, Km(Sucrose) 0.0064 M, kcat/Km(Sucrose) 1.08e+06 M^-1 s^-1, concentration(unknown compound) 3.3e-09 to 6.7e-09 M, specific enz. activity 0.007305 mol s^-1 g^-1, Vmax 4.833e-08 mol/s
Solanum tuberosum: beta-fructofuranosidase (EC 3.2.1.26).
  - H2O + Sucrose => D-Fructose + D-Glucose; pH 4.5, 37 °C; concentration(Sucrose) 0 to 0.06 M, Km(Sucrose) 0.02 ± 0.001 M
  - H2O + Sucrose => D-Glucose + D-Fructose; pH 6.5, 37 °C; Km(Sucrose) 0.133 ± 0.0035 M, concentration(Sucrose) 0 to 0.06 M
  - Sucrose + H2O => D-Fructose + D-Glucose; pH 6.5, 37 °C; concentration(Sucrose) 0 to 0.06 M, Km(Sucrose) 0.128 ± 0.0025 M
  - H2O + Sucrose => D-Glucose + D-Fructose; rate law Noncompetitive product inhibition; pH 4.5, 37 °C; concentration(D-Glucose) 0.08 to 1.04 M, concentration(Sucrose) 0.0096 to 0.06 M, Ki(D-Glucose) 0.001 ± 2e-05 M
  - Sucrose + H2O => D-Glucose + D-Fructose; rate law Noncompetitive product inhibition; pH 4.5, 37 °C; concentration(Sucrose) 0.0096 to 0.06 M, Ki(D-Glucose) 0.00098 ± 2e-05 M, concentration(D-Glucose) 0.08 to 1.04 M
  - Sucrose + H2O => D-Glucose + D-Fructose; rate law Noncompetitive product inhibition; pH 6.5, 37 °C; concentration(D-Glucose) 0.08 to 1.04 M, Ki(D-Glucose) 0.0018 ± 3e-05 M, concentration(Sucrose) 0.0096 to 0.06 M
  - H2O + Sucrose => D-Fructose + D-Glucose; rate law Competitive product inhibition; pH 4.5, 37 °C; concentration(D-Fructose) 0.096 to 0.84 M, concentration(Sucrose) 0.0096 to 0.06 M, Ki(D-Fructose) 0.0002 ± 2e-05 M
  - H2O + Sucrose => D-Glucose + D-Fructose; rate law Competitive product inhibition; pH 6.5, 37 °C; Ki(D-Fructose) 0.00058 ± 7e-05 M, concentration(D-Fructose) 0.096 to 0.84 M, concentration(Sucrose) 0.0096 to 0.06 M
  - Sucrose + H2O => D-Fructose + D-Glucose; rate law Competitive product inhibition; pH 6.5, 37 °C; concentration(D-Fructose) 0.096 to 0.84 M, Ki(D-Fructose) 0.00053 ± 8e-05 M, concentration(Sucrose) 0.0096 to 0.06 M
Solanum tuberosum: beta-fructofuranosidase (EC 3.2.1.26). Source: Invertase activity associated with the walls of Solanum tuberosum tubers (PMID 10028694).
  - H2O + Sucrose => D-Glucose + D-Fructose; tissue tuber; pH 4.5, 37 °C; concentration(Sucrose) 0 to 0.06 M, Km(Sucrose) 0.028 ± 0.0011 M
  - Sucrose + H2O => D-Fructose + D-Glucose; tissue tuber; rate law Noncompetitive product inhibition; pH 6.5, 37 °C; concentration(D-Glucose) 0.08 to 1.04 M, Ki(D-Glucose) 0.0015 ± 3e-05 M, concentration(Sucrose) 0.0096 to 0.06 M
  - H2O + Sucrose => D-Glucose + D-Fructose; tissue tuber; rate law Competitive product inhibition; pH 4.5, 37 °C; concentration(D-Fructose) 0.096 to 0.84 M, Ki(D-Fructose) 0.00018 ± 2e-05 M, concentration(Sucrose) 0.0096 to 0.06 M
Solanum tuberosum: beta-fructofuranosidase (EC 3.2.1.26). Source: Purification and Partial Characterization of Potato (Solanum tuberosum) Invertase and Its Endogenous Proteinaceous Inhibitor (PMID 16667287).
  - Sucrose + H2O => D-Fructose + D-Glucose; tissue tuber; pH 4.7, 37 °C; concentration(Sucrose) 0 to 0.143 M, specific enz. activity 0.001092 mol s^-1 g^-1, kcat 18.75 s^-1, Km(Sucrose) 0.016 M
Streptococcus mutans: beta-fructofuranosidase (EC 3.2.1.26), scrB (P13522). Source: Molecular cloning and characterization of scrB, the structural gene for the Streptococcus mutans phosphoenolpyruvate-dependent sucrose phosphotransferase system sucrose-6-phosphate hydrolase (PMID 3009399).
  - Sucrose + H2O => D-Glucose + D-Fructose; rate law Michaelis-Menten; recombinant; pH 7.1, 37 °C; Km(Sucrose) 0.18 M
Streptococcus mutans: beta-fructofuranosidase (EC 3.2.1.26), scrB (P13522). Source: Characterization of invertase activity from cariogenic Streptococcus mutans (PMID 4353868).
  - Sucrose + H2O => D-Glucose + D-Fructose; rate law Michaelis-Menten; pH 7, 37 °C; Km(Sucrose) 0.14 M, concentration(Sucrose) 0 to 0.5 M
  - H2O + Sucrose => D-Glucose + D-Fructose; inhibited by p-Chloromercuribenzoate
  - H2O + Sucrose => D-Fructose + D-Glucose; inhibited by Urea
  - H2O + Sucrose => D-Fructose + D-Glucose; inhibited by SDS
Streptococcus salivarius: levansucrase (EC 2.4.1.10), ftf (Q55242). Source: Purification and enzymic properties of the fructosyltransferase of Streptococcus salivarius ATCC 25975 (PMID 10393084).
  - H2O + Sucrose => D-Fructose + D-Glucose; rate law Ping Pong; recombinant; pH 6, 37 °C; kcat/Km(D-Fructose) 6500 M^-1 s^-1, kcat 28.88 ± 1.167 s^-1, kcat/Km(D-Glucose) 1.267e+04 M^-1 s^-1, kcat 63.48 ± 3.617 s^-1, Km(D-Glucose) 0.005 ± 0.0003 M, concentration(unknown compound) 2.5e-08 M, rate const. 29.2 ± 0.4 s^-1, rate const. 4648 ± 163 M^-1 s^-1, rate const. 1042 ± 50 s^-1, concentration(Sucrose) 0 to 0.5 M, rate const. 13.3 ± 0.3 M^-1, Km(D-Fructose) 0.0049 ± 0.0002 M, rate const. 44 ± 1.1 s^-1